L-arginyl-arginyl-carrier-proteins (cpd36127) in ModelSEED biochemistry

formula C20H40N7O9PR2S, charge 2; SMILES *[NH2+][C@@H](COP(=O)([O-])OCC(C)(C)[C@@H](O)C(=O)NCCC(=O)NCCSC(=O)[C@@H]([NH3+])CCC[NH+]=C(N)N)C(*)=O

Synonyms: O-[S-(L-arginyl)pantetheine-4'-phosphoryl]serine residue; an L-arginyl-[L-arginyl-carrier protein]

MetaCyc L-arginyl-arginyl-carrier-proteins; ChEBI 144966

Formed in:
- ACP + (L-arginyl)adenylate <=> AMP + H+ + L-arginyl-arginyl-carrier-proteins (rxn47203)
- ATP + L-Arginine + ACP <=> PPi + AMP + L-arginyl-arginyl-carrier-proteins (rxn48395, EC 6.2.1.aj)
Consumed in:
- 2,3-dihydroxybenzoate-VibB + L-arginyl-arginyl-carrier-proteins <=> ACP + DHB-Arginyl-Arginyl-Carrier-Proteins (rxn46540)